Kcnj8 mouse PMID:28928055
GO-CAM causal activity model. Organism: Mus musculus.

Activities:
1. activity of Kcnj8 [mutant phenotype: PMID 28928055]
   occurs in: ventricular cardiac muscle cell [PMID 28928055]
   is causally upstream of or within cell population proliferation [mutant phenotype: PMID 28928055]

2. activity of Kcnj8 [mutant phenotype: PMID 28928055]
   occurs in: regular cardiac myocyte [PMID 28928055]
   is causally upstream of or within potassium ion transmembrane transport [mutant phenotype: PMID 28928055]

3. activity of Kcnj8 [mutant phenotype: PMID 28928055]
   occurs in: regular cardiac myocyte [PMID 28928055]
   is causally upstream of or within action potential [mutant phenotype: PMID 28928055]

4. activity of Kcnj8 [mutant phenotype: PMID 28928055]
   occurs in: regular cardiac myocyte [PMID 28928055]
   is causally upstream of or within response to xenobiotic stimulus [mutant phenotype: PMID 28928055]

Gene products: Kcnj8